MNXR139836: (S)-6-hydroxynicotine oxidase

Reaction: 6-hydroxy-N-methylmyosmine + H2O = 6-hydroxypseudooxynicotine
Mass and charge balanced.
Compounds:
- 6-hydroxy-N-methylmyosmine (MNXM102107; chebi:87164), C10H13N2O, charge 1, SMILES C[NH+]1CCC=C1C1=CN=C(O)C=C1
- H2O (WATER; mnx:WATER), H2O, charge 0, SMILES [H]O[H]
- 6-hydroxypseudooxynicotine (MNXM1412; chebi:58682), C10H15N2O2, charge 1, SMILES C[NH2+]CCCC(=O)C1=CN=C(O)C=C1
EC numbers: 1.5.3.5 ((S)-6-hydroxynicotine oxidase); 1.5.3.6 ((R)-6-hydroxynicotine oxidase)

The same reaction in each source database:
- KEGG R11049: 5-(N-Methyl-4,5-dihydro-1H-pyrrol-2-yl)pyridin-2-ol + H2O <=> 6-Hydroxypseudooxynicotine
- MetaCyc RXN-16527: 6-hydroxy-N-methylmyosmine + H2O => 6-hydroxypseudooxynicotine
- Rhea 46996: 6-hydroxy-N-methylmyosmine + H2O = 6-hydroxypseudooxynicotine
- ModelSEED rxn43559: H2O + 6-hydroxy-N-methylmyosmine = 6-Hydroxypseudooxynicotine
